Compound: 4-Bromo-2,5-dimethoxyphenethylamine
KEGG compound C22775
Also called: 2C-B

## Properties
- Formula: C10H14BrNO2
- Exact mass: 259.0208
- Mol weight: 260.13

## Classification
- Narcotics and psychotropics in Japan [br08308.html] > Narcotics by Cabinet Order Article 1 (163 substances)

## Cross-references
- CAS: 66142-81-2
- PubChem: 497620130
